A human signalling or metabolic network element (an asterisk marks a variant)

Definition
E2 -> ESR1/2 -> SRC -> RAS -> RAF -> MEK -> ERK -> (ESR1/2,AP1) => CHRNA9

Steps
1. E2 (Estradiol-17beta) activates ESR1/2 (ESR1, ESR2).
2. ESR1/2 activates SRC.
3. SRC activates RAS (HRAS, KRAS, NRAS).
4. RAS activates RAF (ARAF, BRAF, RAF1).
5. RAF activates MEK (MAP2K1, MAP2K2).
6. MEK activates ERK (MAPK1, MAPK3).
7. ERK activates (ESR1/2,AP1) (((ESR1, ESR2), (FOS, JUN))).
8. (ESR1/2,AP1) induces expression of CHRNA9.

Perturbants
* C00951 (E2)  Estradiol-17beta

Genes
* ESR1; estrogen receptor 1 (GeneID 2099)
* ESR2; estrogen receptor 2 (GeneID 2100)
* SRC; SRC proto-oncogene, non-receptor tyrosine kinase (GeneID 6714)
* HRAS; HRas proto-oncogene, GTPase (GeneID 3265)
* KRAS; KRAS proto-oncogene, GTPase (GeneID 3845)
* NRAS; NRAS proto-oncogene, GTPase (GeneID 4893)
* ARAF; A-Raf proto-oncogene, serine/threonine kinase (GeneID 369)
* BRAF; B-Raf proto-oncogene, serine/threonine kinase (GeneID 673)
* RAF1; Raf-1 proto-oncogene, serine/threonine kinase (GeneID 5894)
* MAP2K1; mitogen-activated protein kinase kinase 1 (GeneID 5604)
* MAP2K2; mitogen-activated protein kinase kinase 2 (GeneID 5605)
* MAPK1; mitogen-activated protein kinase 1 (GeneID 5594)
* MAPK3; mitogen-activated protein kinase 3 (GeneID 5595)
* FOS; Fos proto-oncogene, AP-1 transcription factor subunit (GeneID 2353)
* JUN; Jun proto-oncogene, AP-1 transcription factor subunit (GeneID 3725)
* CHRNA9; cholinergic receptor nicotinic alpha 9 subunit (GeneID 55584)

Name of this network: E2 to RAS-ERK signaling pathway
KEGG network element N01353, Homo sapiens
Type: Env factor

Network maps
* ERK signaling (cancer) (nt06210)

Pathways
* Chemical carcinogenesis - receptor activation (hsa05207)

Diseases
* Breast cancer (H00031)

References
* Zhang MH et al. Estrogen receptor-positive breast cancer molecular signatures and therapeutic potentials (Review). Biomed Rep 2:41-52 (2014) doi:10.3892/br.2013.187
* Wu CH et al. Nicotinic acetylcholine receptor-based blockade: applications of molecular targets for cancer therapy. Clin Cancer Res 17:3533-41 (2011) doi:10.1158/1078-0432.CCR-10-2434
* Lee CH et al. Crosstalk between nicotine and estrogen-induced estrogen receptor activation induces alpha9-nicotinic acetylcholine receptor expression in human breast cancer cells. Breast Cancer Res Treat 129:331-45 (2011) doi:10.1007/s10549-010-1209-0
